Working model of the organoid-TIL co-culture platform
Transcriptome profiling of tumor-infiltrating lymphocyte-mediated cytotoxicity against patient-derived lung cancer organoids. Ziwen Qin, et al. Commun Biol. 2025;8(NA). PMC12748891, F6

This schematic summarizes the study’s workflow. Autologous TILs and tumor organoids are derived from NSCLC patients for co-culture. The resulting model is evaluated by in-vitro functional analyses (left; IHC, killing validation, flow cytometry) and scRNA-seq analyses (right; cell clustering, DEGs, pathway enrichment). These integrated analyses identify key genes, T cell population dynamics, and signaling pathways (center and bottom) that characterize the TIL-mediated anti-tumor response

Possible Homo sapiens genes, matched automatically to the figure's text: GZMB, CTSL, CCL4, NFKBIA, TNFRSF1B, TNF
